Reaction: Phosphate + Inosine <-> Hypoxanthine + alpha-D-Ribose 1-phosphate (SABIO-RK)

Bos taurus: purine-nucleoside phosphorylase (EC 2.4.2.1), PNP (P55859). Source: Purine nucleoside phosphorylase from bovine liver (PMID 122568).
  Phosphate + Inosine => alpha-D-Ribose 1-phosphate + Hypoxanthine; tissue liver; rate law Substrate activation; pH 7.5, 25 °C; Km(Inosine) 2e-05 to 0.0002 M, specific enz. activity 0.00038 katal g^-1, concentration(Phosphate) 0.05 M, concentration(Inosine) 1e-05 to 0.005 M
  Inosine + Phosphate => alpha-D-Ribose 1-phosphate + Hypoxanthine; tissue liver; rate law Substrate activation; pH 7.5, 25 °C; concentration(Phosphate) 0.0001 to 0.0025 M, Km(Phosphate) 0.0001 to 0.0005 M, concentration(Inosine) 0.001 M
  Phosphate + Inosine => alpha-D-Ribose 1-phosphate + Hypoxanthine; tissue spleen; rate law Substrate activation; pH 7.5, 25 °C; Km(Inosine) 3e-05 to 5e-05 M, concentration(Phosphate) 0.05 M, concentration(Inosine) 1e-05 to 0.005 M
  Phosphate + Inosine => Hypoxanthine + alpha-D-Ribose 1-phosphate; tissue spleen; rate law Substrate activation; pH 7.5, 25 °C; Km(Phosphate) 0.00013 to 0.00036 M, concentration(Phosphate) 0.0001 to 0.0025 M, concentration(Inosine) 0.001 M
Escherichia coli: purine-nucleoside phosphorylase (EC 2.4.2.1).
  Inosine + Phosphate => Hypoxanthine + alpha-D-Ribose 1-phosphate; rate law Michaelis-Menten; pH 7.1, 37 °C; Vmax 0.0011 mol s^-1 g^-1, Km(Phosphate) 0.00012 M, concentration(Inosine) 0.002 M, concentration(unknown compound) 5e-08 to 1.667e-07 katal l^-1, concentration(Phosphate) 0.0001 to 0.0005 M
  Phosphate + Inosine => alpha-D-Ribose 1-phosphate + Hypoxanthine; rate law Michaelis-Menten; pH 7.1, 37 °C; Vmax 0.003833 mol s^-1 g^-1, concentration(unknown compound) 5e-08 to 1.667e-07 katal l^-1, concentration(Phosphate) 0.18 M, Km(Inosine) 7e-05 M, concentration(Inosine) 0 to 0.002 M
  Inosine + Phosphate => alpha-D-Ribose 1-phosphate + Hypoxanthine; rate law Hill Cooperativity; pH 7.1, 37 °C; concentration(Phosphate) 0.0001 to 0.01 M, Hill coefficient(Phosphate) 0.51, concentration(unknown compound) 1.333e-07 katal l^-1, concentration(Inosine) 0.002 M
Homo sapiens: purine-nucleoside phosphorylase (EC 2.4.2.1), PNP (P00491). Source: Human erythrocyte purine nucleoside phosphorylase: molecular weight and physical properties. A Theorell-Chance catalytic mechanism (PMID 114517).
  Inosine + Phosphate => Hypoxanthine + alpha-D-Ribose 1-phosphate; tissue erythrocyte; rate law Theorell-Chance Bi Bi; pH 7, 25 °C; Km(Inosine) 5e-05 M
  Hypoxanthine + alpha-D-Ribose 1-phosphate => Phosphate + Inosine; tissue erythrocyte; rate law Theorell-Chance Bi Bi; pH 7, 25 °C; Km(Hypoxanthine) 3.9e-05 M
Homo sapiens: purine-nucleoside phosphorylase (EC 2.4.2.1), PNP (P00491). Source: Purine nucleoside phosphorylase from human erythrocytes. V. Content and behavior of sulfhydryl groups (PMID 5578921).
  Inosine + Phosphate => alpha-D-Ribose 1-phosphate + Hypoxanthine; tissue erythrocyte; rate law Ordered Bi Bi; pH 8, 22 °C; concentration(Inosine) 3e-05 to 0.0001 M, Km(Inosine) 6.7e-05 M
  Inosine + Phosphate => alpha-D-Ribose 1-phosphate + Hypoxanthine; tissue erythrocyte; inhibited by 5,5'-Dithiobis(2-nitrobenzoic acid); rate law Ordered Bi Bi; pH 8, 22 °C; concentration(Inosine) 3e-05 to 0.0004 M, Km(Inosine) 0.00029 M, concentration(5,5'-Dithiobis(2-nitrobenzoic acid)) 0.002 M
  Phosphate + Inosine => alpha-D-Ribose 1-phosphate + Hypoxanthine; tissue erythrocyte; activated by Guanine; inhibited by 5,5'-Dithiobis(2-nitrobenzoic acid); rate law Ordered Bi Bi; pH 8, 22 °C; concentration(Guanine) 0.0001 M, concentration(Inosine) 3e-05 to 0.0004 M, concentration(5,5'-Dithiobis(2-nitrobenzoic acid)) 0.002 M, Km(Inosine) 0.00029 M
  Inosine + Phosphate => alpha-D-Ribose 1-phosphate + Hypoxanthine; tissue erythrocyte; activated by 1,4-Dithiothreitol; inhibited by 5,5'-Dithiobis(2-nitrobenzoic acid); rate law Ordered Bi Bi; pH 8, 22 °C; concentration(5,5'-Dithiobis(2-nitrobenzoic acid)) 0.002 M, concentration(1,4-Dithiothreitol) 0.005 M, Km(Inosine) 5.5e-05 M, concentration(Inosine) 3e-05 to 0.0001 M
  Phosphate + Inosine => Hypoxanthine + alpha-D-Ribose 1-phosphate; tissue erythrocyte; activated by 1,4-Dithiothreitol; rate law Ordered Bi Bi; pH 8, 22 °C; concentration(1,4-Dithiothreitol) 0.005 M, concentration(Inosine) 3e-05 to 0.0001 M, Km(Inosine) 6.7e-05 M
  Phosphate + Inosine => alpha-D-Ribose 1-phosphate + Hypoxanthine; tissue erythrocyte; activated by Guanine, 1,4-Dithiothreitol; inhibited by 5,5'-Dithiobis(2-nitrobenzoic acid); rate law Ordered Bi Bi; pH 8, 22 °C; concentration(Guanine) 0.0001 M, concentration(5,5'-Dithiobis(2-nitrobenzoic acid)) 0.002 M, concentration(Inosine) 3e-05 to 0.0001 M, concentration(1,4-Dithiothreitol) 0.005 M, Km(Inosine) 6.7e-05 M
Homo sapiens: purine-nucleoside phosphorylase (EC 2.4.2.1), PNP (P00491). Source: Purine nucleoside phosphorylase from human erythrocytes. I. Purification and properties (PMID 5651328).
  Inosine + Phosphate => Hypoxanthine + alpha-D-Ribose 1-phosphate; tissue erythrocyte; inhibited by Guanosine; rate law Competitive inhibition; pH 7.5, 22 °C; concentration(Guanosine) 0 to 5e-05 M, concentration(Inosine) 2.5e-05 to 0.0002 M, Ki(Guanosine) 1.5e-05 M
  Inosine + Phosphate => alpha-D-Ribose 1-phosphate + Hypoxanthine; tissue erythrocyte; inhibited by Deoxyguanosine; rate law Competitive inhibition; pH 7.5, 22 °C; concentration(Inosine) 2.5e-05 to 0.0001 M, concentration(Deoxyguanosine) 0 to 2.5e-05 M, Ki(Deoxyguanosine) 1.3e-05 M
  Inosine + Phosphate => alpha-D-Ribose 1-phosphate + Hypoxanthine; tissue erythrocyte; pH 7.5, 22 °C; Km(Inosine) 1.8e-05 M, concentration(Phosphate) 0.05 M, Km(Deoxyinosine) 0.00017 M, Km(Inosine) 0.00023 M, Vmax 9.167e-08 M s^-1, Vmax 7.833e-08 M s^-1, Km(Deoxyinosine) 2.2e-05 M, concentration(Inosine) 2.5e-05 to 0.001 M, Km(Inosine) 0.00014 M, Vmax 1.317e-08 M s^-1, Vmax 2.833e-08 M s^-1, Vmax 9.667e-08 M s^-1, Km(Deoxyinosine) 0.00052 M, concentration(Deoxyinosine) 0.0002 M
Homo sapiens: purine-nucleoside phosphorylase (EC 2.4.2.1), PNP (P00491). Source: Purine nucleoside phosphorylase from human erythroyctes. II. Kinetic analysis and substrate-binding studies (PMID 5651329).
  Phosphate + Inosine => alpha-D-Ribose 1-phosphate + Hypoxanthine; tissue erythrocyte; rate law Ordered Bi Bi; pH 7.5, 22 °C; Kd(Inosine) 0.000133 M, Km(Inosine) 5e-05 M, concentration(Inosine) 2e-05 to 0.0004 M, Km(Phosphate) 0.0003 M, concentration(Phosphate) 0.0005 to 0.05 M
  Phosphate + Inosine => alpha-D-Ribose 1-phosphate + Hypoxanthine; tissue erythrocyte; rate law Ordered Bi Bi; pH 7.5, 22 °C; Km(Phosphate) 0.00035 M, concentration(Phosphate) 0.0005 to 0.02 M, concentration(Inosine) 2e-05 to 0.0005 M, Km(Inosine) 6.7e-05 M
  Phosphate + Inosine => alpha-D-Ribose 1-phosphate + Hypoxanthine; tissue erythrocyte; inhibited by Guanine; rate law Competitive inhibition; pH 7.5, 22 °C; concentration(Inosine) 3e-05 to 0.0004 M, Ki(Guanine) 5.5e-06 M, concentration(Guanine) 0 to 1e-05 M
  Phosphate + Inosine => Hypoxanthine + alpha-D-Ribose 1-phosphate; tissue erythrocyte; rate law Noncompetitive product inhibition; pH 7.5, 22 °C; Ki(alpha-D-Ribose 1-phosphate) 0.00015 M, concentration(alpha-D-Ribose 1-phosphate) 0 to 0.00025 M, concentration(Inosine) 3e-05 to 0.0004 M
  Phosphate + Inosine => Hypoxanthine + alpha-D-Ribose 1-phosphate; tissue erythrocyte; inhibited by Guanine; rate law Noncompetitive inhibition; pH 7.5, 22 °C; Ki(Guanine) 5e-06 M, concentration(Guanine) 0 to 1e-05 M, concentration(Inosine) 0.0005 M, concentration(Phosphate) 0.0005 to 0.02 M
  Inosine + Phosphate => Hypoxanthine + alpha-D-Ribose 1-phosphate; tissue erythrocyte; rate law Noncompetitive product inhibition; pH 7.5, 22 °C; concentration(Phosphate) 0.00033 to 0.004 M, concentration(alpha-D-Ribose 1-phosphate) 0 to 0.0005 M, Ki(alpha-D-Ribose 1-phosphate) 0.00055 M, concentration(Inosine) 0.0005 M
Homo sapiens: purine-nucleoside phosphorylase (EC 2.4.2.1), PNP (P00491). Source: Purine Nucleoside Phosphorylase. 1. Structure-Function Studies (PMID 9305962).
  Inosine + Phosphate => Hypoxanthine + alpha-D-Ribose 1-phosphate; tissue erythrocyte; rate law Michaelis-Menten; recombinant; pH 7, 25 °C; kcat 56 s^-1, kcat/Km(Inosine) 1.4e+06 M^-1 s^-1, Km(Inosine) 4e-05 M, concentration(Inosine) 0 to 0.0004 M, concentration(Phosphate) 0.05 M, concentration(unknown compound) 0 to 1.833e-07 katal l^-1
  Inosine + Phosphate => Hypoxanthine + alpha-D-Ribose 1-phosphate; tissue erythrocyte; concentration(Inosine) 0 to 0.084 M, kcat/Km(Inosine) 500 M^-1 s^-1, kcat 4.2 s^-1, concentration(Enzyme) 0 to 1.833e-07 katal l^-1, Km(Inosine) 0.0084 M, concentration(Phosphate) 0.05 M
  Inosine + Phosphate => Hypoxanthine + alpha-D-Ribose 1-phosphate; tissue erythrocyte; concentration(Enzyme) 0 to 1.833e-07 katal l^-1, concentration(Phosphate) 0.05 M, kcat 0.06 s^-1, concentration(Inosine) 0 to 0.00022 M, kcat/Km(Inosine) 3000 M^-1 s^-1, Km(Inosine) 2.2e-05 M
  Inosine + Phosphate => Hypoxanthine + alpha-D-Ribose 1-phosphate; tissue erythrocyte; concentration(Enzyme) 0 to 1.833e-07 katal l^-1, Km(Inosine) 3.7e-05 M, kcat 49 s^-1, concentration(Inosine) 0 to 0.00037 M, concentration(Phosphate) 0.05 M, kcat/Km(Inosine) 1.3e+06 M^-1 s^-1
  Phosphate + Inosine => Hypoxanthine + alpha-D-Ribose 1-phosphate; tissue erythrocyte; kcat/Km(Inosine) 500 M^-1 s^-1, kcat 9.4 s^-1, Km(Inosine) 0.019 M, concentration(Inosine) 0 to 0.19 M, concentration(Enzyme) 0 to 1.833e-07 katal l^-1, concentration(Phosphate) 0.05 M
  Inosine + Phosphate => Hypoxanthine + alpha-D-Ribose 1-phosphate; tissue erythrocyte; concentration(Enzyme) 0 to 1.833e-07 katal l^-1, concentration(Phosphate) 0.05 M, kcat 14 s^-1, Km(Inosine) 2.2e-05 M, kcat/Km(Inosine) 6.4e+05 M^-1 s^-1, concentration(Inosine) 0 to 0.00022 M
  Inosine + Phosphate => alpha-D-Ribose 1-phosphate + Hypoxanthine; tissue erythrocyte; rate law Michaelis-Menten; recombinant; pH 7, 25 °C; kcat/Km(Phosphate) 1.4e+04 M^-1 s^-1, concentration(Inosine) 0.0004 M, Km(Phosphate) 0.004 M, concentration(Phosphate) 0.0005 to 0.05 M, kcat 56 s^-1, concentration(unknown compound) 0 to 1.833e-07 katal l^-1
  Phosphate + Inosine => alpha-D-Ribose 1-phosphate + Hypoxanthine; tissue erythrocyte; Km(Phosphate) 0.0061 M, kcat/Km(Phosphate) 100 M^-1 s^-1, concentration(Phosphate) 0.0005 to 0.05 M, concentration(Enzyme) 0 to 1.833e-07 katal l^-1, concentration(Inosine) 0.084 M, kcat 1.8 s^-1
  Phosphate + Inosine => alpha-D-Ribose 1-phosphate + Hypoxanthine; tissue erythrocyte; concentration(Phosphate) 0.0005 to 0.05 M, concentration(Enzyme) 0 to 1.833e-07 katal l^-1, concentration(Inosine) 0.00022 M, kcat/Km(Phosphate) 30 M^-1 s^-1, Km(Phosphate) 0.0035 M, kcat 0.09 s^-1
  Phosphate + Inosine => alpha-D-Ribose 1-phosphate + Hypoxanthine; tissue erythrocyte; kcat 52 s^-1, kcat/Km(Phosphate) 1.9e+04 M^-1 s^-1, Km(Phosphate) 0.0027 M, concentration(Phosphate) 0.0005 to 0.05 M, concentration(Enzyme) 0 to 1.833e-07 katal l^-1, concentration(Inosine) 0.00037 M
  Phosphate + Inosine => alpha-D-Ribose 1-phosphate + Hypoxanthine; tissue erythrocyte; concentration(Phosphate) 0.0005 to 0.05 M, concentration(Inosine) 0.19 M, kcat 6.2 s^-1, Km(Phosphate) 0.0045 M, kcat/Km(Phosphate) 1000 M^-1 s^-1, concentration(Enzyme) 0 to 1.833e-07 katal l^-1
  Phosphate + Inosine => alpha-D-Ribose 1-phosphate + Hypoxanthine; tissue erythrocyte; concentration(Phosphate) 0.0005 to 0.05 M, concentration(Enzyme) 0 to 1.833e-07 katal l^-1, kcat 12 s^-1, kcat/Km(Phosphate) 6e+04 M^-1 s^-1, Km(Phosphate) 0.00022 M, concentration(Inosine) 0.00022 M
  alpha-D-Ribose 1-phosphate + Hypoxanthine => Inosine + Phosphate; tissue erythrocyte; rate law Michaelis-Menten; recombinant; pH 7, 25 °C; Km(Hypoxanthine) 3e-05 M, concentration(Hypoxanthine) 0 to 0.0003 M, kcat/Km(Hypoxanthine) 3.7e+06 M^-1 s^-1, kcat 110 s^-1, concentration(unknown compound) 0 to 3.667e-07 katal l^-1, concentration(alpha-D-Ribose 1-phosphate) 0.004 M
  Hypoxanthine + alpha-D-Ribose 1-phosphate => Phosphate + Inosine; tissue erythrocyte; kcat 1.4 s^-1, concentration(alpha-D-Ribose 1-phosphate) 0.004 M, concentration(Enzyme) 0 to 3.667e-07 katal l^-1, kcat/Km(Hypoxanthine) 1000 M^-1 s^-1, concentration(Hypoxanthine) 0 to 0.01 M, Km(Hypoxanthine) 0.001 M
  alpha-D-Ribose 1-phosphate + Hypoxanthine => Phosphate + Inosine; tissue erythrocyte; concentration(Enzyme) 0 to 3.667e-07 katal l^-1, Km(Hypoxanthine) 0.0023 M, concentration(Hypoxanthine) 0 to 0.023 M, kcat 13 s^-1, concentration(alpha-D-Ribose 1-phosphate) 0.004 M, kcat/Km(Hypoxanthine) 6000 M^-1 s^-1
  Hypoxanthine + alpha-D-Ribose 1-phosphate => Inosine + Phosphate; tissue erythrocyte; Km(Hypoxanthine) 4e-05 M, concentration(Hypoxanthine) 0 to 0.0004 M, kcat 98 s^-1, concentration(alpha-D-Ribose 1-phosphate) 0.004 M, kcat/Km(Hypoxanthine) 2.5e+06 M^-1 s^-1, concentration(Enzyme) 0 to 3.667e-07 katal l^-1
  alpha-D-Ribose 1-phosphate + Hypoxanthine => Phosphate + Inosine; tissue erythrocyte; concentration(Hypoxanthine) 0 to 0.0057 M, concentration(Enzyme) 0 to 3.667e-07 katal l^-1, kcat 14 s^-1, concentration(alpha-D-Ribose 1-phosphate) 0.004 M, Km(Hypoxanthine) 0.00057 M, kcat/Km(Hypoxanthine) 2.4e+04 M^-1 s^-1
  Hypoxanthine + alpha-D-Ribose 1-phosphate => Phosphate + Inosine; tissue erythrocyte; kcat 58 s^-1, concentration(Hypoxanthine) 0 to 0.00024 M, Km(Hypoxanthine) 2.4e-05 M, kcat/Km(Hypoxanthine) 2.4e+06 M^-1 s^-1, concentration(alpha-D-Ribose 1-phosphate) 0.004 M, concentration(Enzyme) 0 to 3.667e-07 katal l^-1
  Inosine + Phosphate => Hypoxanthine + alpha-D-Ribose 1-phosphate; tissue erythrocyte; concentration(Inosine) 0 to 0.0021 M, kcat/Km(Inosine) 7e+04 M^-1 s^-1, Km(Inosine) 0.00021 M, concentration(Phosphate) 0.05 M, kcat 16 s^-1, concentration(Enzyme) 0 to 1.833e-07 katal l^-1
  Inosine + Phosphate => alpha-D-Ribose 1-phosphate + Hypoxanthine; tissue erythrocyte; Km(Inosine) 0.00031 M, concentration(Inosine) 0 to 0.0031 M, concentration(Enzyme) 0 to 1.833e-07 katal l^-1, concentration(Phosphate) 0.05 M, kcat 32 s^-1, kcat/Km(Inosine) 1e+05 M^-1 s^-1
  Phosphate + Inosine => alpha-D-Ribose 1-phosphate + Hypoxanthine; tissue erythrocyte; Km(Inosine) 0.008 M, concentration(Inosine) 0 to 0.08 M, kcat 52 s^-1, kcat/Km(Inosine) 1e+04 M^-1 s^-1, concentration(Enzyme) 0 to 1.833e-07 katal l^-1, concentration(Phosphate) 0.05 M
  Phosphate + Inosine => alpha-D-Ribose 1-phosphate + Hypoxanthine; tissue erythrocyte; concentration(Inosine) 0 to 0.00058 M, Km(Inosine) 5.8e-05 M, kcat/Km(Inosine) 9.3e+05 M^-1 s^-1, kcat 54 s^-1, concentration(Phosphate) 0.05 M, concentration(Enzyme) 0 to 1.833e-07 katal l^-1
  Phosphate + Inosine => alpha-D-Ribose 1-phosphate + Hypoxanthine; tissue erythrocyte; Km(Phosphate) 0.0025 M, concentration(Phosphate) 0.0005 to 0.05 M, concentration(Enzyme) 0 to 1.833e-07 katal l^-1, kcat 13 s^-1, kcat/Km(Phosphate) 5000 M^-1 s^-1, concentration(Inosine) 0.0021 M
  Phosphate + Inosine => Hypoxanthine + alpha-D-Ribose 1-phosphate; tissue erythrocyte; concentration(Enzyme) 0 to 1.833e-07 katal l^-1, kcat 30 s^-1, Km(Phosphate) 0.0025 M, concentration(Inosine) 0.0031 M, concentration(Phosphate) 0.0005 to 0.05 M, kcat/Km(Phosphate) 1e+04 M^-1 s^-1
  Inosine + Phosphate => alpha-D-Ribose 1-phosphate + Hypoxanthine; tissue erythrocyte; kcat/Km(Phosphate) 1e+04 M^-1 s^-1, concentration(Phosphate) 0.0005 to 0.05 M, concentration(Inosine) 0.08 M, concentration(Enzyme) 0 to 1.833e-07 katal l^-1, kcat 41 s^-1, Km(Phosphate) 0.0043 M
  Phosphate + Inosine => Hypoxanthine + alpha-D-Ribose 1-phosphate; tissue erythrocyte; Km(Phosphate) 0.0021 M, concentration(Enzyme) 0 to 1.833e-07 katal l^-1, concentration(Inosine) 0.00058 M, concentration(Phosphate) 0.0005 to 0.05 M, kcat 56 s^-1, kcat/Km(Phosphate) 3e+04 M^-1 s^-1
  alpha-D-Ribose 1-phosphate + Hypoxanthine => Inosine + Phosphate; tissue erythrocyte; kcat 10 s^-1, Km(Hypoxanthine) 2e-05 M, kcat/Km(Hypoxanthine) 5e+05 M^-1 s^-1, concentration(Hypoxanthine) 0 to 0.0002 M, concentration(alpha-D-Ribose 1-phosphate) 0 to 0.004 M, concentration(Enzyme) 0 to 3.667e-07 katal l^-1
  Hypoxanthine + alpha-D-Ribose 1-phosphate => Inosine + Phosphate; tissue erythrocyte; kcat/Km(Hypoxanthine) 1e+06 M^-1 s^-1, concentration(alpha-D-Ribose 1-phosphate) 0.004 M, concentration(Hypoxanthine) 0 to 0.00025 M, concentration(Enzyme) 0 to 3.667e-07 katal l^-1, Km(Hypoxanthine) 2.5e-05 M, kcat 24 s^-1
  Hypoxanthine + alpha-D-Ribose 1-phosphate => Inosine + Phosphate; tissue erythrocyte; kcat/Km(Hypoxanthine) 7.2e+05 M^-1 s^-1, concentration(alpha-D-Ribose 1-phosphate) 0.004 M, concentration(Enzyme) 0 to 3.667e-07 katal l^-1, concentration(Hypoxanthine) 0 to 0.0018 M, kcat 130 s^-1, Km(Hypoxanthine) 0.00018 M
  alpha-D-Ribose 1-phosphate + Hypoxanthine => Inosine + Phosphate; tissue erythrocyte; Km(Hypoxanthine) 1e-05 M, kcat 9 s^-1, concentration(alpha-D-Ribose 1-phosphate) 0.004 M, kcat/Km(Hypoxanthine) 9e+05 M^-1 s^-1, concentration(Hypoxanthine) 0 to 0.0001 M, concentration(Enzyme) 0 to 3.667e-07 katal l^-1
  Phosphate + Inosine => Hypoxanthine + alpha-D-Ribose 1-phosphate; tissue erythrocyte; concentration(Enzyme) 0 to 1.833e-07 katal l^-1, kcat 14 s^-1, Km(Inosine) 0.00028 M, concentration(Phosphate) 0.05 M, kcat/Km(Inosine) 5e+04 M^-1 s^-1, concentration(Inosine) 0 to 0.0028 M
  Phosphate + Inosine => alpha-D-Ribose 1-phosphate + Hypoxanthine; tissue erythrocyte; concentration(Phosphate) 0.05 M, concentration(Inosine) 0 to 0.0022 M, Km(Inosine) 0.00022 M, kcat 46 s^-1, kcat/Km(Inosine) 2.1e+05 M^-1 s^-1, concentration(Enzyme) 0 to 1.833e-07 katal l^-1
  Phosphate + Inosine => alpha-D-Ribose 1-phosphate + Hypoxanthine; tissue erythrocyte; concentration(Enzyme) 0 to 1.833e-07 katal l^-1, kcat/Km(Inosine) 1.6e+04 M^-1 s^-1, Km(Inosine) 0.00013 M, concentration(Phosphate) 0.05 M, kcat 2.1 s^-1, concentration(Inosine) 0 to 0.0013 M
  Phosphate + Inosine => alpha-D-Ribose 1-phosphate + Hypoxanthine; tissue erythrocyte; concentration(Enzyme) 0 to 1.833e-07 katal l^-1, concentration(Inosine) 0 to 0.0014 M, Km(Inosine) 0.00014 M, kcat/Km(Inosine) 8e+04 M^-1 s^-1, kcat 11 s^-1, concentration(Phosphate) 0.05 M
  Phosphate + Inosine => alpha-D-Ribose 1-phosphate + Hypoxanthine; tissue erythrocyte; concentration(Inosine) 0.0028 M, concentration(Enzyme) 0 to 1.833e-07 katal l^-1, kcat 9.4 s^-1, concentration(Phosphate) 0.0005 to 0.05 M, Km(Phosphate) 0.0092 M, kcat/Km(Phosphate) 800 M^-1 s^-1
  Inosine + Phosphate => Hypoxanthine + alpha-D-Ribose 1-phosphate; tissue erythrocyte; Km(Phosphate) 0.091 M, kcat 53 s^-1, concentration(Inosine) 0.0022 M, concentration(Phosphate) 0.0005 to 0.05 M, concentration(Enzyme) 0 to 1.833e-07 katal l^-1, kcat/Km(Phosphate) 600 M^-1 s^-1
  Inosine + Phosphate => alpha-D-Ribose 1-phosphate + Hypoxanthine; tissue erythrocyte; concentration(Phosphate) 0.0005 to 0.05 M, concentration(Enzyme) 0 to 1.833e-07 katal l^-1, Km(Phosphate) 0.0045 M, kcat 1.5 s^-1, concentration(Inosine) 0.0013 M, kcat/Km(Phosphate) 300 M^-1 s^-1
  Inosine + Phosphate => alpha-D-Ribose 1-phosphate + Hypoxanthine; tissue erythrocyte; concentration(Enzyme) 0 to 1.833e-07 katal l^-1, kcat/Km(Phosphate) 3000 M^-1 s^-1, concentration(Inosine) 0.0014 M, Km(Phosphate) 0.0036 M, kcat 11 s^-1, concentration(Phosphate) 0.0005 to 0.05 M
  alpha-D-Ribose 1-phosphate + Hypoxanthine => Inosine + Phosphate; tissue erythrocyte; kcat/Km(Hypoxanthine) 2.5e+04 M^-1 s^-1, concentration(Enzyme) 0 to 3.667e-07 katal l^-1, concentration(Hypoxanthine) 0 to 0.0002 M, Km(Hypoxanthine) 2e-05 M, concentration(alpha-D-Ribose 1-phosphate) 0.004 M, kcat 0.5 s^-1
  alpha-D-Ribose 1-phosphate + Hypoxanthine => Inosine + Phosphate; tissue erythrocyte; concentration(Enzyme) 0 to 3.667e-07 katal l^-1, kcat/Km(Hypoxanthine) 1.5e+05 M^-1 s^-1, Km(Hypoxanthine) 1.3e-05 M, kcat 2.1 s^-1, concentration(Hypoxanthine) 0 to 0.00013 M, concentration(alpha-D-Ribose 1-phosphate) 0.004 M
  Hypoxanthine + alpha-D-Ribose 1-phosphate => Inosine + Phosphate; tissue erythrocyte; Km(Hypoxanthine) 1.9e-05 M, concentration(Enzyme) 0 to 3.667e-07 katal l^-1, kcat/Km(Hypoxanthine) 5e+04 M^-1 s^-1, concentration(alpha-D-Ribose 1-phosphate) 0.004 M, kcat 0.97 s^-1, concentration(Hypoxanthine) 0 to 0.00019 M
Mycobacterium smegmatis: purine-nucleoside phosphorylase (EC 2.4.2.1). Source: Identification and characterization of two adenosine phosphorylase activities in Mycobacterium smegmatis (PMID 21821769).
  Inosine + Phosphate => Hypoxanthine + alpha-D-Ribose 1-phosphate; rate law Michaelis-Menten; pH 7.3, 37 °C; Km(Inosine) 0.00022 ± 3e-05 M, concentration(Inosine) 4e-05 to 0.0004 M, concentration(Phosphate) 0.05 M
Oryctolagus cuniculus: purine-nucleoside phosphorylase (EC 2.4.2.1). Source: Monomeric purine nucleoside phosphorylase from rabbit liver. Purification and characterization (PMID 1390).
  Inosine + Phosphate => alpha-D-Ribose 1-phosphate + Hypoxanthine; tissue liver; rate law Michaelis-Menten; pH 6.3, 40 °C; Km(Inosine) 0.000133 M, concentration(Inosine) 0 to 0.0002 M
Oryctolagus cuniculus: purine-nucleoside phosphorylase (EC 2.4.2.1), G1SN21. Source: Partial purification and properties of purine nucleoside phosphorylase from rabbit erythrocytes (PMID 414743).
  Inosine + Phosphate => alpha-D-Ribose 1-phosphate + Hypoxanthine; tissue erythrocyte; rate law Hill Cooperativity; pH 7.5, 40 °C; concentration(unknown compound) 8e-05 mg/ml, Hill coefficient(Inosine) 0.75, concentration(Inosine) 2e-05 to 0.002 M, S_half(Inosine) 7e-05 M
  Inosine + Phosphate => alpha-D-Ribose 1-phosphate + Hypoxanthine; tissue liver; rate law Hill Cooperativity; pH 7.5, 40 °C; concentration(unknown compound) 8e-05 mg/ml, concentration(Inosine) 3e-05 to 0.002 M, S_half(Inosine) 7e-05 M, Hill coefficient(Inosine) 0.75
  Phosphate + Inosine => Hypoxanthine + alpha-D-Ribose 1-phosphate; tissue erythrocyte; inhibited by 5,5'-Dithiobis(2-nitrobenzoic acid); rate law Michaelis-Menten; pH 7.5, 40 °C; Km(Inosine) 0.0002 M, concentration(unknown compound) 8e-05 mg/ml, concentration(Inosine) 2e-05 to 0.002 M, concentration(5,5'-Dithiobis(2-nitrobenzoic acid)) 0.002 M
Plasmodium falciparum: purine-nucleoside phosphorylase (EC 2.4.2.1), PNP (Q8I3X4). Source: Genetic resistance to purine nucleoside phosphorylase inhibition in Plasmodium falciparum (PMID 29440412).
  Inosine + Phosphate => alpha-D-Ribose 1-phosphate + Hypoxanthine; rate law Michaelis-Menten; recombinant; 25 °C; concentration(Inosine) 6e-07 to 0.001 M, concentration(unknown compound) 5e-09 M, kcat/Km(Inosine) 3.46e+05 M^-1 s^-1, Km(Inosine) 7.6e-06 ± 1.5e-06 M, kcat 2.63 ± 0.15 s^-1
  Phosphate + Inosine => Hypoxanthine + alpha-D-Ribose 1-phosphate; inhibited by DADMe-Immucillin-G; rate law Inhibition; recombinant; 25 °C; Ki(DADMe-Immucillin-G) 6.73e-10 ± 5.2e-11 M, concentration(DADMe-Immucillin-G) 1e-09 to 0.001 M, concentration(unknown compound) 5e-09 M, concentration(Inosine) 0.002 M
  Inosine + Phosphate => Hypoxanthine + alpha-D-Ribose 1-phosphate; kcat 0.08 ± 0.01 s^-1, Km(Inosine) 0.00424 ± 0.000925 M, kcat/Km(Inosine) 20 M^-1 s^-1, concentration(Inosine) 6e-07 to 0.001 M, concentration(Enzyme) 5e-07 M
  Inosine + Phosphate => alpha-D-Ribose 1-phosphate + Hypoxanthine; Km(Inosine) 1.68e-05 ± 1.5e-06 M, kcat 1.44 ± 0.05 s^-1, concentration(Enzyme) 5e-09 M, concentration(Inosine) 6e-07 to 0.001 M, kcat/Km(Inosine) 8.5e+04 M^-1 s^-1
  Inosine + Phosphate => alpha-D-Ribose 1-phosphate + Hypoxanthine; inhibited by DADMe-Immucillin-G; concentration(Inosine) 0.002 M, concentration(Enzyme) 5e-07 M, Ki(DADMe-Immucillin-G) 2.6e-05 ± 3e-06 M, concentration(DADMe-Immucillin-G) 1e-09 to 0.001 M
  Inosine + Phosphate => Hypoxanthine + alpha-D-Ribose 1-phosphate; inhibited by DADMe-Immucillin-G; Ki(DADMe-Immucillin-G) 2.8e-08 ± 1e-09 M, concentration(Enzyme) 5e-09 M, concentration(Inosine) 0.002 M, concentration(DADMe-Immucillin-G) 1e-09 to 0.001 M
Pyrococcus furiosus: S-methyl-5'-thioadenosine phosphorylase (EC 2.4.2.28), mtnP (Q8U4Q8). Source: Methylthioadenosine phosphorylase from the archaeon Pyrococcus furiosus. Mechanism of the reaction and assignment of disulfide bonds (PMID 15606771).
  Phosphate + Inosine => Hypoxanthine + alpha-D-Ribose 1-phosphate; rate law Michaelis-Menten; recombinant; pH 7.4, 80 °C; Km(Inosine) 0.000963 M
Salmonella typhimurium: purine-nucleoside phosphorylase (EC 2.4.2.1).
  Phosphate + Inosine => Hypoxanthine + alpha-D-Ribose 1-phosphate; rate law Michaelis-Menten; pH 7.1, 37 °C; concentration(unknown compound) 5e-08 to 1.667e-07 katal l^-1, concentration(Phosphate) 0.18 M, concentration(Inosine) 0 to 0.002 M, Vmax 0.005867 mol s^-1 g^-1, Km(Inosine) 9e-05 M
Salmonella typhimurium: purine-nucleoside phosphorylase (EC 2.4.2.1), deoD (Q8ZJV7). Source: Purine nucleoside phosphorylase from Escherichia coli and Salmonella typhimurium. Purification and some properties (PMID 235429).
  Phosphate + Inosine => alpha-D-Ribose 1-phosphate + Hypoxanthine; rate law Michaelis-Menten; pH 7.1, 37 °C; concentration(Inosine) 0.002 M, concentration(Phosphate) 0.0001 to 0.0005 M, Vmax 0.001917 mol s^-1 g^-1, Km(Phosphate) 0.0001 M, concentration(unknown compound) 5e-08 to 1.667e-07 katal l^-1
  Phosphate + Inosine => Hypoxanthine + alpha-D-Ribose 1-phosphate; rate law Hill Cooperativity; pH 7.1, 37 °C; concentration(Phosphate) 0.0001 to 0.01 M, Hill coefficient(Phosphate) 0.54, concentration(Inosine) 0.002 M, concentration(unknown compound) 1.333e-07 katal l^-1